Dcaf5 (MGI:MGI:2444785)
Organism: Mus musculus
Type: Gene Ontology causal activity model

Annotated activities:
- Dcaf5 has no recorded biological process [no data found: GO_REF:0000015]
- Dcaf5 has no recorded molecular function [no data found: GO_REF:0000015]
Other statements:
- Dcaf5 (located in mitochondrion) [high throughput direct assay: PMID 18614015]